# dipyridamole
Type: synthetic organic, approved drug

Targets:
- Equilibrative nucleoside transporter 1 [SLC29A1] (inhibitor, inhibition, non-selective; pKi 8.8; human; PMID 14634039)
- phosphodiesterase 7B [PDE7B] (inhibitor, inhibition, selective; pIC50 5.7-6.0; human; PMID 10872825, 10814504)
- phosphodiesterase 8A [PDE8A] (inhibitor, inhibition, selective; pIC50 5.1; human; PMID 9618252)
- phosphodiesterase 8B [PDE8B] (inhibitor, inhibition, selective; pIC50 4.3; human; PMID 9784418)
- Plasma membrane monoamine transporter [SLC29A4] (inhibitor, inhibition; pKi 5.9; human; PMID 24021350)